# 3-Methoxy-4,5-dihydroxyphenethylamine + S-Adenosyl-L-methionine <=> 3,5-Dimethoxy-4-hydroxyphenethylamine + S-Adenosyl-L-homocysteine
KEGG reaction R13733

[Equation]
3-Methoxy-4,5-dihydroxyphenethylamine + S-Adenosyl-L-methionine <=> 3,5-Dimethoxy-4-hydroxyphenethylamine + S-Adenosyl-L-homocysteine
